guanosine(10) in tRNA (cpd41936) in ModelSEED biochemistry

Consumed in:
- 2 S-Adenosyl-L-methionine + guanosine(10) in tRNA <=> 2 S-Adenosyl-homocysteine + 2 H+ + N(2)-dimethylguanosine(10) in tRNA (rxn51658)
- S-Adenosyl-L-methionine + guanosine(10) in tRNA <=> S-Adenosyl-homocysteine + H+ + N(2)-methylguanosine(10) in tRNA (rxn51659)